Taurine and hypotaurine metabolism in an unnamed organism
Subsystem of hp26695 (BioModels MODEL2404260001), a genome-scale metabolic model of an unnamed organism. It holds 3 reactions and 3 genes.
The model assigns no subsystems; reactions are grouped by the KEGG pathway of their KEGG reaction, so a group may be only a fragment of its pathway.

reaction | equation | compartment | EC | gene rule | PMID
L-alanine dehydrogenase | L-Alanine + H2O + NAD+ -> H+ + NADH + Ammonium + Pyruvate | cytosol | 1.4.1.1 | HP1398 | -
Acetate kinase | Acetate + ATP C10H12N5O13P3 <-> Acetyl phosphate + ADP C10H12N5O10P2 | cytosol | 2.7.2.1, 2.7.2.15 | HP0903 | -
Phosphotransacetylase | Acetyl-CoA + Phosphate <-> Acetyl phosphate + CoA | cytosol | 2.3.1.8 | HP0905 | -